# hsa-miR-3591-3p

Organism: Homo sapiens
Source: miRTarBase
Content: experimentally tested microRNA to target interactions; genes are those of the organism named

Weak evidence from HITS-CLIP, PMID 19536157 (4):
CYCS, ZNF793, ELMO1, CPM

Weak evidence from HITS-CLIP, PMID 23313552 (6):
AMMECR1L, CDC42, FBXL18, FUT2, NAA30, NUP98

Weak evidence from HITS-CLIP, PMID 23824327 (11):
- CERS6 (ceramide synthase 6)
- GDPGP1 (GDP-D-glucose phosphorylase 1)
- GGCX (gamma-glutamyl carboxylase)
- HIVEP3 (HIVEP zinc finger 3)
- IRS4 (insulin receptor substrate 4)
- ITK (IL2 inducible T cell kinase)
- MCMDC2 (minichromosome maintenance domain containing 2)
- SMAD1 (SMAD family member 1)
- TRIM14 (tripartite motif containing 14)
- TRIM44 (TRIM family member 44)
- TWSG1 (twisted gastrulation BMP signaling modulator 1)

Weak evidence from HITS-CLIP, PMID 24906430 (1):
CLASP1

Weak evidence from HITS-CLIP, PMID 27418678 (1):
SNX24

Weak evidence from HITS-CLIP, PMID 28735896 (2):
RGS2 LARP4B

Weak evidence from PAR-CLIP, HITS-CLIP, PMID 21572407 (1):
- RNF149 (ring finger protein 149)

Weak evidence from PAR-CLIP, PMID 20371350 (6):
- LCLAT1 (lysocardiolipin acyltransferase 1)
- PRIM1 (DNA primase subunit 1)
- SF1 (splicing factor 1)
- SOX4 (SRY-box transcription factor 4)
- BLTP3A (bridge-like lipid transfer protein family member 3A)
- SLC35D4 (solute carrier family 35 member D4)

Weak evidence from PAR-CLIP, PMID 21572407 (3):
- GAS1 (growth arrest specific 1)
- SH3GLB1 (SH3 domain containing GRB2 like, endophilin B1)
- ZNF267 (zinc finger protein 267)

Weak evidence from PAR-CLIP, PMID 22012620 (4):
- CALM1 (calmodulin 1)
- SALL1 (spalt like transcription factor 1)
- SNX13 (sorting nexin 13)
- ZBTB46 (zinc finger and BTB domain containing 46)

Weak evidence from PAR-CLIP, PMID 22100165 (3):
- AGAP1 (ArfGAP with GTPase domain, ankyrin repeat and PH domain 1)
- NCAM2 (neural cell adhesion molecule 2)
- NOC3L (NOC3 like DNA replication regulator)

Weak evidence from PAR-CLIP, PMID 22291592 (4):
- GPAM (glycerol-3-phosphate acyltransferase, mitochondrial)
- AGBL3 (AGBL carboxypeptidase 3)
- ZNF546 (zinc finger protein 546)
- KIF6 (kinesin family member 6)

Weak evidence from PAR-CLIP, PMID 23446348 (8):
- RAB32 (RAB32, member RAS oncogene family)
- DNAJC10 (DnaJ heat shock protein family (Hsp40) member C10)
- GPR137C (G protein-coupled receptor 137C)
- ZNF132 (zinc finger protein 132)
- ST13 (ST13 Hsp70 interacting protein)
- ARRDC2 (arrestin domain containing 2)
- FAM241A (family with sequence similarity 241 member A)
- SOX11 (SRY-box transcription factor 11)

Weak evidence from PAR-CLIP, PMID 23592263 (9):
CCND1 BMAL1 CELF1 ZNF618 SREK1IP1 SGK1 UBA1 LINC02691 RIMOC1

Weak evidence from PAR-CLIP, PMID 24398324 (1):
- STARD13 (StAR related lipid transfer domain containing 13)

Weak evidence from PAR-CLIP, PMID 26701625 (2):
- SON (SON DNA and RNA binding protein)
- TMED7-TICAM2 (TMED7-TICAM2 readthrough)

Weak evidence from PAR-CLIP, PMID 27292025 (2):
LEMD2, MRE11
